Reaction: 1,2-Diacyl-sn-glycerol(16:1(9Z)/22:6(4Z,7Z,10Z,13Z,16Z,19Z)) + (6Z,9Z,12Z,15Z)-hexadecatetraenoate (C16:4) = Triacylglycerol (16:1(9Z)/22:6(4Z,7Z,10Z,13Z,16Z,19Z)/16:4(6Z,9Z,12Z,15Z)) + H2O
Not balanced or not checked.

The same reaction in each source database:
- BiGG: H+ + 1,2-Diacyl-sn-glycerol(16:1(9Z)/22:6(4Z,7Z,10Z,13Z,16Z,19Z)) + (6Z,9Z,12Z,15Z)-hexadecatetraenoate (C16:4) = H2O H2O + Triacylglycerol (16:1(9Z)/22:6(4Z,7Z,10Z,13Z,16Z,19Z)/16:4(6Z,9Z,12Z,15Z))

Names: Triacylglycerol acylhydrolase (16:1(9Z)/22:6(4Z,7Z,10Z,13Z,16Z,19Z)/16:4(6Z,9Z,12Z,15Z))

Source identifiers: BiGG TAGAH_HDE_DHA_HDTTE_c
MetaNetX MNXR162824
